# Tranilast (JP19/USAN/INN)
KEGG drug D02027
Also called: Rizaben (TN)

Properties
- Formula: C18H17NO5
- Exact mass: 327.1107
- Mol weight: 327.33

Efficacy
- Antiallergic, Antiasthmatic, Mediator release inhibitor

Metabolism
- Enzyme: CYP2C9

Class
- Anti-allergic agent
- DG01805  Mediator release inhibitor
- Dermatological agent
- DG03243  Atopic dermatitis agent
- Metabolizing enzyme substrate
- DG01642  CYP2C9 substrate

Classification
- Therapeutic category of drugs in Japan > 1  Agents affecting nervous system and sensory organs > 13  Agents affecting sensory organs > 131  Ophthalmic agents > 1319  Others
- Therapeutic category of drugs in Japan > 4  Agents affecting cellular function > 44  Allergic agents > 449  Miscellaneous > 4490  Miscellaneous
- Classification of Japanese OTC drugs > Agents for ophthalmologic use > 64 Allergy eye drops
- Risk category of Japanese OTC drugs > Second-class OTC drugs > Inorganic and organic chemicals > Tranilast
- Drug groups > Anti-allergic agent > DG01805  Mediator release inhibitor
- Drug groups > Dermatological agent > DG03243  Atopic dermatitis agent
- Drug groups > Metabolizing enzyme substrate > DG01642  CYP2C9 substrate
- Drugs listed in the Japanese Pharmacopoeia > Chemicals
- Drug metabolizing enzymes and transporters [br08309.html] > Drug metabolizing enzymes
- Rx-to-OTC switch list in Japan [br08314.html]

Comment
- Therapeutic category: 1319 4490
- Product: D02027<JP>

Cross-references
- CAS: 53902-12-8
- PubChem: 7849089
- ChEBI: 77572
- PDB-CCD: D27[PDBj]
- LigandBox: D02027
- J-GLOBAL: J1.065K
